RHEA:39463: (3R)-hydroxy-(7Z,10Z,13Z,16Z,19Z)-docosapentaenoyl-CoA = (2E,7Z,10Z,13Z,16Z,19Z)-docosahexaenoyl-CoA + H2O

Left side:
- (3R)-hydroxy-(7Z,10Z,13Z,16Z,19Z)-docosapentaenoyl-CoA [(3R,7Z,10Z,13Z,16Z,19Z)-3-hydroxydocosapentaenoyl-CoA(4−)]: CHEBI:76460; formula C43H64N7O18P3S, charge -4; SMILES CC/C=C\C/C=C\C/C=C\C/C=C\C/C=C\CCC[C@@H](O)CC(=O)SCCNC(=O)CCNC(=O)[C@H](O)C(C)(C)COP(=O)([O-])OP(=O)([O-])OC[C@H]1O[C@@H](n2cnc3c(N)ncnc32)[C@H](O)[C@@H]1OP(=O)([O-])[O-]
Right side:
- (2E,7Z,10Z,13Z,16Z,19Z)-docosahexaenoyl-CoA [(2E,7Z,10Z,13Z,16Z,19Z)-docosahexaenoyl-CoA(4−)]: CHEBI:76461; formula C43H62N7O17P3S, charge -4; SMILES CC/C=C\C/C=C\C/C=C\C/C=C\C/C=C\CCC/C=C/C(=O)SCCNC(=O)CCNC(=O)[C@H](O)C(C)(C)COP(=O)([O-])OP(=O)([O-])OC[C@H]1O[C@@H](n2cnc3c(N)ncnc32)[C@H](O)[C@@H]1OP(=O)([O-])[O-]
- H2O [water]: CHEBI:15377; formula H2O, charge 0; SMILES O
Reaction SMILES (left to right): CC/C=C\C/C=C\C/C=C\C/C=C\C/C=C\CCC[C@@H](O)CC(=O)SCCNC(=O)CCNC(=O)[C@H](O)C(C)(C)COP(=O)([O-])OP(=O)([O-])OC[C@H]1O[C@@H](N2C=NC3=C2N=CN=C3N)[C@H](O)[C@@H]1OP(=O)([O-])[O-]>>CC/C=C\C/C=C\C/C=C\C/C=C\C/C=C\CCC/C=C/C(=O)SCCNC(=O)CCNC(=O)[C@H](O)C(C)(C)COP(=O)([O-])OP(=O)([O-])OC[C@H]1O[C@@H](N2C=NC3=C2N=CN=C3N)[C@H](O)[C@@H]1OP(=O)([O-])[O-].[H]O[H]
Status: approved, chemically balanced.
Gene Ontology function: GO:0080023 (2E)-enoyl-CoA hydratase activity
Specific form of: a long-chain (3R)-hydroxyacyl-CoA = a long-chain (2E)-enoyl-CoA + H2O (RHEA:78931)

Enzymes curated in Swiss-Prot (3 proteins, 3 organisms):
- Homo sapiens (Human): HSD17B4, Peroxisomal multifunctional enzyme type 2 (P51659; physiological direction right-to-left; curator inference; PMID:11734571, PMID:15060085)
- Mus musculus (Mouse): Hsd17b4, Peroxisomal multifunctional enzyme type 2 (P51660; physiological direction right-to-left; by similarity)
- Rattus norvegicus (Rat): Hsd17b4, Peroxisomal multifunctional enzyme type 2 (P97852; physiological direction right-to-left; by similarity)

Literature: PMID:18554506, PMID:35951481
